MNXR106874: S-adenosyl-L-methionine:thiol S-methyltransferase

Reaction: S-adenosyl-L-homocysteine + a methyl thioether = S-adenosyl-L-methionine + a thiol
Not balanced or not checked.
EC numbers: 2.1.1.9 (thiol S-methyltransferase)

The same reaction in each source database:
- KEGG R01235 (S-adenosyl-L-methionine:thiol S-methyltransferase): Thiol + S-Adenosyl-L-methionine <=> Methyl thioether + S-Adenosyl-L-homocysteine
- MetaCyc THIOL-S-METHYLTRANSFERASE-RXN: S-adenosyl-L-methionine + a thiol => S-adenosyl-L-homocysteine + a methyl thioether + H+
- Rhea 18277: a thiol + S-adenosyl-L-methionine = a methyl thioether + S-adenosyl-L-homocysteine + H(+)
- ModelSEED rxn39285 (S-adenosyl-L-methionine:thiol S-methyltransferase): S-Adenosyl-L-methionine + Thiol = S-Adenosyl-homocysteine + H+ + Methyl-thioethers
